Pathway: GMP biosynthesis
Organism: Histophilus somni (strain 129Pt) (Haemophilus somnus)

Class: Purine metabolism

Sub-pathway: GMP from XMP (L-Gln route)
Step 1 of 1: GMP synthase [glutamine-hydrolyzing], gene guaA (HS_0421), UniProt Q0I2D2, EC 6.3.5.2
  XMP + L-glutamine + ATP + H2O = GMP + L-glutamate + AMP + diphosphate + 2 H(+) [RHEA:11680]
  Function: Catalyzes the synthesis of GMP from XMP.
  Evidence for the pathway: by sequence model
